Sulfhydryl Compounds
Equus caballus, Comparative Toxicogenomics Database, MeSH D013438

Interactions in context:
- Sulfhydryl Compounds inhibits the reaction [MB protein modified form results in increased oxidation of Arachidonic Acid] (PMID 2498331)
- Sulfhydryl Compounds inhibits the reaction [[MB protein modified form results in increased oxidation of Arachidonic Acid] which results in increased chemical synthesis of Malondialdehyde] (PMID 2498331)
